Regulon: Sbal_3352 regulon
Organism: Shewanella baltica OS155
Source: RegPrecise 3
Regulator type: Transcription factor
Size: 2 genes in 2 operons
Method: comparative genomics reconstruction; positions are relative to the first gene's start codon
Regulator family: GntR/MocR
Regulator locus tag: Sbal_3352
Regulog: Sbal_3352 - Shewanellaceae

Regulated operons:
Operon Sbal_3352
  Site: TGCGGTACCA-(14)-TTTGTATTTT-(3)-CAGTACCAGT at -54 (score 8.6)
  Sbal_3352: Transcriptional regulator, GntR famil?
Operon PF00583
  Site: ACTGGTACTG-(14)-AGTGTACCTT-(3)-TGGTACCGCA at -110 (score 14.6)
  PF00583 (Sbal_3351): GCN5-related N-acetyltransferase (GNAT) domain
